DNA polymerase III subunit beta (dnaN, b3701, UniProt P0A988)

Organism: Escherichia coli K-12 MG1655
Location: Cytoplasm
General function: Involved in DNA binding
Specific function: DNA polymerase III is a complex, multichain enzyme responsible for most of the replicative synthesis in bacteria. This DNA polymerase also exhibits 3' to 5' exonuclease activity. The beta chain is required for initiation of replication once it is clamped onto DNA, it slides freely (bidirectional and ATP- independent) along duplex DNA

Reactions
dATP + DNA <=> Pyrophosphate + DNA
dGTP + DNA <=> Pyrophosphate + DNA
dCTP + DNA <=> Pyrophosphate + DNA
Deoxynucleoside triphosphate + DNA <=> Pyrophosphate

Metabolites
dATP; dCTP; dGTP; Pyrophosphate; Thymidine 5'-triphosphate

Gene Ontology
Component: DNA polymerase complex; DNA polymerase III complex; macromolecular complex; protein complex
Function: 3'-5' exonuclease activity; binding; catalytic activity; DNA binding; DNA polymerase activity; DNA-directed DNA polymerase activity; exonuclease activity; hydrolase activity; hydrolase activity, acting on ester bonds; nuclease activity; nucleic acid binding; nucleotidyltransferase activity; transferase activity; transferase activity, transferring phosphorus-containing groups
Process: cellular macromolecule metabolic process; DNA metabolic process; DNA replication; macromolecule metabolic process; metabolic process

References
PMID 6089112, PMID 2841344, PMID 3527871, PMID 6379647, PMID 9278503, PMID 14592985, PMID 7686882, PMID 16738553, PMID 1349852, PMID 1575709, PMID 12832762, PMID 6234204